L-lysine biosynthesis via DAP pathway in Ureibacillus thermosphaericus

Class: Amino-acid biosynthesis

Sub-pathway: DL-2,6-diaminopimelate from (S)-tetrahydrodipicolinate
Step 1 of 1: Meso-diaminopimelate D-dehydrogenase, gene ddh, UniProt G1UII1, EC 1.4.1.16
  meso-2,6-diaminopimelate + NADP(+) + H2O = (S)-2-amino-6-oxoheptanedioate + NH4(+) + NADPH + H(+) [RHEA:13561] PMID:22117688
  Regulation: The enzyme is completely inhibited by p-chloromercuribenzoate and HgCl(2) in vitro. Thioglycollate, L-cysteine and Cu(2+) also strongly inhibit the enzyme.
  Function: Catalyzes the reversible NADPH-dependent reductive amination of L-2-amino-6-oxopimelate, the acyclic form of L-tetrahydrodipicolinate, to generate the meso compound, D,L-2,6-diaminopimelate. Probably plays a role in lysine biosynthesis. Is highly specific for meso-2,6-diaminopimelate as the electron donor, since the following amino acids are inert for the oxidative deamination reaction: DL-2-aminopimelate, D-glutamate, L-glutamate, D-aspartate, L-aspartate, D-alanine, L-alanine, D-valine, L-valine, D-lysine, L-lysine, D-phenylalanine, L-phenylalanine, D-leucine, L-leucine, D-threonine, L-threonine, D-serine, L-serine, D-tryptophan, L-tryptophan, D-cysteine, L-cysteine, D-histidine, L-histidine, D-methionine, D-arginine, D-proline, D-asparagine, D-glutamine, D-isoleucine and D-ornithine. Moreover, exclusively uses NADP as the electron acceptor for the oxidative deamination of meso-DAP; NAD is inert.
